Transcription factor: Srf (serum response factor)
Species: Mus musculus
Database: TRRUST v2
Content: regulatory links found by sentence-based text mining and checked by hand

Activated targets (11):
- Ccn2 (cellular communication network factor 2): PMID 17215322
- Ckm (creatine kinase, muscle): PMID 20404088
- Kcnmb1 (potassium large conductance calcium-activated channel, subfamily M, beta member 1): PMID 19801679
- Mmp14 (matrix metallopeptidase 14 (membrane-inserted)): PMID 12654640
- Mmp2 (matrix metallopeptidase 2): PMID 12654640
- Myh11 (myosin, heavy polypeptide 11, smooth muscle): PMID 9529161
- Mylk (myosin, light polypeptide kinase): PMID 15550397
- Myod1 (myogenic differentiation 1): PMID 23406902
- Nppa (natriuretic peptide type A): PMID 16597624
- Tagln (transgelin): PMID 14970199
- Tgfb1i1 (transforming growth factor beta 1 induced transcript 1): PMID 21984848

Repressed targets (1):
- Egr1 (early growth response 1): PMID 16456537, 12496415

Targets, direction not stated (7):
- Acta2 (actin alpha 2, smooth muscle, aorta): PMID 19269978
- Actg2 (actin, gamma 2, smooth muscle, enteric): PMID 10993896
- Aqp2 (aquaporin 2): PMID 19190182
- Barx2 (BarH-like homeobox 2): PMID 12486129
- Fos (Fos proto-oncogene, AP-1 transcription factor subunit): PMID 18557893, 9813041
- Hmgxb4 (HMG box domain containing 4): PMID 20511232
- Klf3 (Kruppel-like transcription factor 3 (basic)): PMID 20404088
